Probable arginyl-tRNA synthetase, mitochondrial (gene RARS2, UniProt Q0P5H7, BMDBP00555)

Organism: Bos taurus
Type: enzyme
EC: 6.1.1.19
General function: Translation, ribosomal structure and biogenesis

Associated metabolites:
L-Arginine

Pathways:
Arginine and Proline Metabolism (SMP0087178)